Organism: Brucella melitensis biotype 1 (strain ATCC 23456 / CCUG 17765 / NCTC 10094 / 16M)

Sub-pathway: dimethylallyl diphosphate from (2E)-4-hydroxy-3-methylbutenyl diphosphate
Step 1 of 1: 4-hydroxy-3-methylbut-2-enyl diphosphate reductase, gene ispH (BMEI1459), UniProt Q8YFR1, EC 1.17.7.4
  isopentenyl diphosphate + 2 oxidized [2Fe-2S]-[ferredoxin] + H2O = (2E)-4-hydroxy-3-methylbut-2-enyl diphosphate + 2 reduced [2Fe-2S]-[ferredoxin] + 2 H(+) [RHEA:24488]
  dimethylallyl diphosphate + 2 oxidized [2Fe-2S]-[ferredoxin] + H2O = (2E)-4-hydroxy-3-methylbut-2-enyl diphosphate + 2 reduced [2Fe-2S]-[ferredoxin] + 2 H(+) [RHEA:24825]
  Cofactors: [4Fe-4S] cluster
  Evidence for the pathway: by sequence model

Pathway: dimethylallyl diphosphate biosynthesis (isoprenoid biosynthesis) in Brucella melitensis biotype 1 (strain ATCC 23456 / CCUG 17765 / NCTC 10094 / 16M).
